Regulon: glcR regulon
Organism: Bacillus subtilis subsp. subtilis str. 168
Source: Abasy Atlas
Regulator gene: BSU36300, transcriptional regulator (glucose repression of catabolic operons)

Repressed targets (2):
- ywpJ (BSU36290), phosphatase YwpJ: weak evidence
- glcR (BSU36300), HTH-type transcriptional repressor GlcR: weak evidence
